Regulation of rDNA amplification in response to caloric excess
Regulation of ribosomal DNA amplification by the TOR pathway. Carmen V. Jack, et al. Proc Natl Acad Sci U S A. 2015 Aug 4;112(31):9674-9679. PMC4534215, F5

Regulation of rDNA amplification in response to caloric excess. Replication forks stalled at the replication fork barrier that have undergone cleavage (Center top) can enter the HR-dependent BIR pathway or the non-HR-dependent amplification pathway, which is repressed by Hst3 and Hst4. The BIR pathway can result in nondirectional copy number variation or amplification, but copy number variation through this pathway is repressed by Sir2. In response to excess nutrients, TOR signaling represses Sir2, Hst3, and Hst4 through suppression of PNC1 expression, but also represses Sir2 and potentially Hst3/Hst4 through a Pnc1-independent mechanism, leading to copy number amplification.

Text mining of the figure suggests these Homo sapiens genes: KCNJ11, SLC25A33, SIRT2, SIRT1, RORC
